Increase, Ecdysone receptor antagonism leads to Decrease, Mis-timed ecdysone receptor-responsive nuclear receptor cascade
Key event relationship 3642, AOP-Wiki
Upstream event: Increase, Ecdysone receptor antagonism
Downstream event: Decrease, Mis-timed ecdysone receptor-responsive nuclear receptor cascade

Part of:
- Ecdysone receptor antagonism leading to mortality via mis-timed ecdysone receptor-responsive nuclear receptor cascade (AOP 343)
- Ecdysone receptor antagonism leading to mortality via inhibition of chitin synthase 1 (AOP 606)